MNXR184137: reaction in the MetaNetX namespace

Reaction: (22S)-22-hydroxycampesterol (MNXM1371627) + Reduced flavin (MNXM728242) + O2 (MNXM735438) = (22R,23R)-22,23-dihydroxycampesterol (MNXM1371988) + Flavin (MNXM729101) + H2O (WATER)
Not balanced or not checked.
Compounds:
- (22S)-22-hydroxycampesterol (MNXM1371627; chebi:72331), C28H48O2, charge 0, SMILES CC(C)[C@H](C)C[C@H](O)[C@@H](C)[C@H]1CC[C@H]2[C@@H]3CC=C4C[C@@H](O)CC[C@]4(C)[C@H]3CC[C@]12C
- Reduced flavin (MNXM728242; seedM:cpd21035), C12H11N4O2*, charge 0, SMILES [*]N1C2=CC(C)=C(C)C=C2NC2C(=O)NC(=O)N=C21
- O2 (MNXM735438; chebi:15379), O2, charge 0, SMILES O=O
- (22R,23R)-22,23-dihydroxycampesterol (MNXM1371988; chebi:80401), C28H48O3, charge 0, SMILES CC(C)[C@H](C)[C@@H](O)[C@H](O)[C@@H](C)[C@H]1CC[C@H]2[C@@H]3CC=C4C[C@@H](O)CC[C@]4(C)[C@H]3CC[C@]12C
- Flavin (MNXM729101; seedM:cpd11630), C12H9N4O2*, charge 0, SMILES [*]N1C2=CC(C)=C(C)C=C2N=C2C(=O)NC(=O)N=C21
- H2O (WATER; mnx:WATER), H2O, charge 0, SMILES [H]O[H]

The same reaction in each source database:
- ModelSEED rxn41596: O2 + 22alpha-Hydroxy-campesterol + Reduced flavin = H2O + H+ + Flavin + (22R,23R)-22,23-Dihydroxycampesterol
